Lipoteichoic acid biosynthesis in Streptococcus pyogenes serotype M12 (strain MGAS2096)

Class: Cell wall biogenesis

Member: D-alanyl carrier protein, gene dltC (MGAS2096_Spy1070), UniProt Q1JBD6
  Location: Cytoplasm
  Function: Carrier protein involved in the D-alanylation of lipoteichoic acid (LTA). The loading of thioester-linked D-alanine onto DltC is catalyzed by D-alanine--D-alanyl carrier protein ligase DltA. The DltC-carried D-alanyl group is further transferred to cell membrane phosphatidylglycerol (PG) by forming an ester bond, probably catalyzed by DltD. D-alanylation of LTA plays an important role in modulating the properties of the cell wall in Gram-positive bacteria, influencing the net charge of the cell wall.
  Evidence for the pathway: by sequence model
